RHEA:15469: 1-(5-phosphoribosyl)-5-[(5-phosphoribosylamino)methylideneamino]imidazole-4-carboxamide isomerase (part 4 of 4)

- Roseiflexus sp. (strain RS-1): hisA, 1-(5-phosphoribosyl)-5-[(5-phosphoribosylamino)methylideneamino] imidazole-4-carboxamide isomerase (A5UY50; by sequence model)
- Roseobacter denitrificans (strain ATCC 33942 / OCh 114) (Erythrobacter sp. (strain OCh 114)) (Roseobacter denitrificans): hisA, 1-(5-phosphoribosyl)-5-[(5-phosphoribosylamino)methylideneamino] imidazole-4-carboxamide isomerase (Q162Q2; by sequence model)
- Rubrobacter xylanophilus (strain DSM 9941 / JCM 11954 / NBRC 16129 / PRD-1): hisA, 1-(5-phosphoribosyl)-5-[(5-phosphoribosylamino)methylideneamino] imidazole-4-carboxamide isomerase (Q1AX07; by sequence model)
- Ruegeria pomeroyi (strain ATCC 700808 / DSM 15171 / DSS-3) (Silicibacter pomeroyi): hisA2, 1-(5-phosphoribosyl)-5-[(5-phosphoribosylamino)methylideneamino] imidazole-4-carboxamide isomerase 2 (Q5LR59; by sequence model); hisA1, 1-(5-phosphoribosyl)-5-[(5-phosphoribosylamino)methylideneamino] imidazole-4-carboxamide isomerase 1 (Q5LU97; by sequence model)
- Ruegeria sp. (strain TM1040) (Silicibacter sp.): hisA2, 1-(5-phosphoribosyl)-5-[(5-phosphoribosylamino)methylideneamino] imidazole-4-carboxamide isomerase 2 (Q1GEZ5; by sequence model); hisA1, 1-(5-phosphoribosyl)-5-[(5-phosphoribosylamino)methylideneamino] imidazole-4-carboxamide isomerase 1 (Q1GHT0; by sequence model)
- Ruminiclostridium cellulolyticum (strain ATCC 35319 / DSM 5812 / JCM 6584 / H10) (Clostridium cellulolyticum): hisA, 1-(5-phosphoribosyl)-5-[(5-phosphoribosylamino)methylideneamino] imidazole-4-carboxamide isomerase (B8I5V5; by sequence model)
- Ruthia magnifica subsp. Calyptogena magnifica: hisA, 1-(5-phosphoribosyl)-5-[(5-phosphoribosylamino)methylideneamino] imidazole-4-carboxamide isomerase (A1AXM7; by sequence model)
- Saccharolobus solfataricus (strain ATCC 35092 / DSM 1617 / JCM 11322 / P2) (Sulfolobus solfataricus): hisA, 1-(5-phosphoribosyl)-5-[(5-phosphoribosylamino)methylideneamino] imidazole-4-carboxamide isomerase (O33772)
- Saccharomyces cerevisiae (strain ATCC 204508 / S288c) (Baker's yeast): HIS6, 1-(5-phosphoribosyl)-5-[(5-phosphoribosylamino)methylideneamino] imidazole-4-carboxamide isomerase (P40545; curator inference; PMID:9332345)
- Saccharophagus degradans (strain 2-40 / ATCC 43961 / DSM 17024): hisA, 1-(5-phosphoribosyl)-5-[(5-phosphoribosylamino)methylideneamino] imidazole-4-carboxamide isomerase (Q21NH6; by sequence model)
- Saccharopolyspora erythraea (strain ATCC 11635 / DSM 40517 / JCM 4748 / NBRC 13426 / NCIMB 8594 / NRRL 2338): hisA, 1-(5-phosphoribosyl)-5-[(5-phosphoribosylamino)methylideneamino] imidazole-4-carboxamide isomerase (A4FLL9; by sequence model)
- Salinibacter ruber (strain DSM 13855 / M31): hisA, 1-(5-phosphoribosyl)-5-[(5-phosphoribosylamino)methylideneamino] imidazole-4-carboxamide isomerase (Q2S296; by sequence model)
- Salinispora arenicola (strain CNS-205): hisA, 1-(5-phosphoribosyl)-5-[(5-phosphoribosylamino)methylideneamino] imidazole-4-carboxamide isomerase (A8LX58; by sequence model)
- Salinispora tropica (strain ATCC BAA-916 / DSM 44818 / JCM 13857 / NBRC 105044 / CNB-440): hisA, 1-(5-phosphoribosyl)-5-[(5-phosphoribosylamino)methylideneamino] imidazole-4-carboxamide isomerase (A4X9Q0; by sequence model)
- Salmonella agona (strain SL483): hisA, 1-(5-phosphoribosyl)-5-[(5-phosphoribosylamino)methylideneamino] imidazole-4-carboxamide isomerase (B5EX43; by sequence model)
- Salmonella arizonae (strain ATCC BAA-731 / CDC346-86 / RSK2980): hisA, 1-(5-phosphoribosyl)-5-[(5-phosphoribosylamino)methylideneamino] imidazole-4-carboxamide isomerase (A9ML12; by sequence model)
- Salmonella choleraesuis (strain SC-B67): hisA, 1-(5-phosphoribosyl)-5-[(5-phosphoribosylamino)methylideneamino] imidazole-4-carboxamide isomerase (Q57MR9; by sequence model)
- Salmonella dublin (strain CT_02021853): hisA, 1-(5-phosphoribosyl)-5-[(5-phosphoribosylamino)methylideneamino] imidazole-4-carboxamide isomerase (B5FM45; by sequence model)
- Salmonella enteritidis PT4 (strain P125109): hisA, 1-(5-phosphoribosyl)-5-[(5-phosphoribosylamino)methylideneamino] imidazole-4-carboxamide isomerase (B5QZL6; by sequence model)
- Salmonella gallinarum (strain 287/91 / NCTC 13346): hisA, 1-(5-phosphoribosyl)-5-[(5-phosphoribosylamino)methylideneamino] imidazole-4-carboxamide isomerase (B5RBR6; by sequence model)
- Salmonella heidelberg (strain SL476): hisA, 1-(5-phosphoribosyl)-5-[(5-phosphoribosylamino)methylideneamino] imidazole-4-carboxamide isomerase (B4T9N8; by sequence model)
- Salmonella newport (strain SL254): hisA, 1-(5-phosphoribosyl)-5-[(5-phosphoribosylamino)methylideneamino] imidazole-4-carboxamide isomerase (B4SX45; by sequence model)
- Salmonella paratyphi A (strain AKU_12601): hisA, 1-(5-phosphoribosyl)-5-[(5-phosphoribosylamino)methylideneamino] imidazole-4-carboxamide isomerase (B5BFB6; by sequence model)
- Salmonella paratyphi A (strain ATCC 9150 / SARB42): hisA, 1-(5-phosphoribosyl)-5-[(5-phosphoribosylamino)methylideneamino] imidazole-4-carboxamide isomerase (Q5PDP7; by sequence model)
- Salmonella paratyphi B (strain ATCC BAA-1250 / SPB7): hisA, 1-(5-phosphoribosyl)-5-[(5-phosphoribosylamino)methylideneamino] imidazole-4-carboxamide isomerase (A9N7S1; by sequence model)
- Salmonella paratyphi C (strain RKS4594): hisA, 1-(5-phosphoribosyl)-5-[(5-phosphoribosylamino)methylideneamino] imidazole-4-carboxamide isomerase (C0Q1J8; by sequence model)
- Salmonella schwarzengrund (strain CVM19633): hisA, 1-(5-phosphoribosyl)-5-[(5-phosphoribosylamino)methylideneamino] imidazole-4-carboxamide isomerase (B4TMR9; by sequence model)
- Salmonella typhi: hisA, 1-(5-phosphoribosyl)-5-[(5-phosphoribosylamino)methylideneamino] imidazole-4-carboxamide isomerase (Q8Z5J7)
- Salmonella typhimurium (strain LT2 / SGSC1412 / ATCC 700720): hisA, 1-(5-phosphoribosyl)-5-[(5-phosphoribosylamino)methylideneamino] imidazole-4-carboxamide isomerase (P10372)
- Schizosaccharomyces pombe (strain 972 / ATCC 24843) (Fission yeast): SPAC3F10.09, 1-(5-phosphoribosyl)-5-[(5-phosphoribosylamino)methylideneamino] imidazole-4-carboxamide isomerase (Q10184)
- Serratia proteamaculans (strain 568): hisA, 1-(5-phosphoribosyl)-5-[(5-phosphoribosylamino)methylideneamino] imidazole-4-carboxamide isomerase (A8GC75; by sequence model)
- Shewanella amazonensis (strain ATCC BAA-1098 / SB2B): hisA, 1-(5-phosphoribosyl)-5-[(5-phosphoribosylamino)methylideneamino] imidazole-4-carboxamide isomerase (A1S6Z5; by sequence model)
- Shewanella baltica (strain OS155 / ATCC BAA-1091): hisA, 1-(5-phosphoribosyl)-5-[(5-phosphoribosylamino)methylideneamino] imidazole-4-carboxamide isomerase (A3D5B0; by sequence model)
- Shewanella baltica (strain OS185): hisA, 1-(5-phosphoribosyl)-5-[(5-phosphoribosylamino)methylideneamino] imidazole-4-carboxamide isomerase (A6WP21; by sequence model)
- Shewanella baltica (strain OS195): hisA, 1-(5-phosphoribosyl)-5-[(5-phosphoribosylamino)methylideneamino] imidazole-4-carboxamide isomerase (A9L4B9; by sequence model)
- Shewanella baltica (strain OS223): hisA, 1-(5-phosphoribosyl)-5-[(5-phosphoribosylamino)methylideneamino] imidazole-4-carboxamide isomerase (B8E9A0; by sequence model)
- Shewanella denitrificans (strain OS217 / ATCC BAA-1090 / DSM 15013): hisA, 1-(5-phosphoribosyl)-5-[(5-phosphoribosylamino)methylideneamino] imidazole-4-carboxamide isomerase (Q12NS9; by sequence model)
- Shewanella frigidimarina (strain NCIMB 400): hisA, 1-(5-phosphoribosyl)-5-[(5-phosphoribosylamino)methylideneamino] imidazole-4-carboxamide isomerase (Q083K0; by sequence model)
- Shewanella halifaxensis (strain HAW-EB4): hisA, 1-(5-phosphoribosyl)-5-[(5-phosphoribosylamino)methylideneamino] imidazole-4-carboxamide isomerase (B0TQY9; by sequence model)
- Shewanella loihica (strain ATCC BAA-1088 / PV-4): hisA, 1-(5-phosphoribosyl)-5-[(5-phosphoribosylamino)methylideneamino] imidazole-4-carboxamide isomerase (A3QF20; by sequence model)
- Shewanella oneidensis (strain ATCC 700550 / JCM 31522 / CIP 106686 / LMG 19005 / NCIMB 14063 / MR-1): hisA, 1-(5-phosphoribosyl)-5-[(5-phosphoribosylamino)methylideneamino] imidazole-4-carboxamide isomerase (Q8EFB5; by sequence model)
- Shewanella pealeana (strain ATCC 700345 / ANG-SQ1): hisA, 1-(5-phosphoribosyl)-5-[(5-phosphoribosylamino)methylideneamino] imidazole-4-carboxamide isomerase (A8H5E4; by sequence model)
- Shewanella piezotolerans (strain WP3 / JCM 13877): hisA, 1-(5-phosphoribosyl)-5-[(5-phosphoribosylamino)methylideneamino] imidazole-4-carboxamide isomerase (B8CR53; by sequence model)
- Shewanella putrefaciens (strain CN-32 / ATCC BAA-453): hisA, 1-(5-phosphoribosyl)-5-[(5-phosphoribosylamino)methylideneamino] imidazole-4-carboxamide isomerase (A4Y7H1; by sequence model)
- Shewanella sediminis (strain HAW-EB3): hisA, 1-(5-phosphoribosyl)-5-[(5-phosphoribosylamino)methylideneamino] imidazole-4-carboxamide isomerase (A8FWD0; by sequence model)
- Shewanella sp. (strain ANA-3): hisA, 1-(5-phosphoribosyl)-5-[(5-phosphoribosylamino)methylideneamino] imidazole-4-carboxamide isomerase (A0KWB1; by sequence model)
- Shewanella sp. (strain MR-4): hisA, 1-(5-phosphoribosyl)-5-[(5-phosphoribosylamino)methylideneamino] imidazole-4-carboxamide isomerase (Q0HJ98; by sequence model)
- Shewanella sp. (strain MR-7): hisA, 1-(5-phosphoribosyl)-5-[(5-phosphoribosylamino)methylideneamino] imidazole-4-carboxamide isomerase (Q0HUN5; by sequence model)
- Shewanella sp. (strain W3-18-1): hisA, 1-(5-phosphoribosyl)-5-[(5-phosphoribosylamino)methylideneamino] imidazole-4-carboxamide isomerase (A1RJ17; by sequence model)
- Shewanella woodyi (strain ATCC 51908 / MS32): hisA, 1-(5-phosphoribosyl)-5-[(5-phosphoribosylamino)methylideneamino] imidazole-4-carboxamide isomerase (B1KRG4; by sequence model)
- Shigella boydii serotype 18 (strain CDC 3083-94 / BS512): hisA, 1-(5-phosphoribosyl)-5-[(5-phosphoribosylamino)methylideneamino] imidazole-4-carboxamide isomerase (B2TYF6; by sequence model)
- Shigella boydii serotype 4 (strain Sb227): hisA, 1-(5-phosphoribosyl)-5-[(5-phosphoribosylamino)methylideneamino] imidazole-4-carboxamide isomerase (Q323I8; by sequence model)
- Shigella dysenteriae serotype 1 (strain Sd197): hisA, 1-(5-phosphoribosyl)-5-[(5-phosphoribosylamino)methylideneamino] imidazole-4-carboxamide isomerase (Q32EF3; by sequence model)
- Shigella flexneri: hisA, 1-(5-phosphoribosyl)-5-[(5-phosphoribosylamino)methylideneamino] imidazole-4-carboxamide isomerase (Q83R04; by sequence model)
- Shigella flexneri serotype 5b (strain 8401): hisA, 1-(5-phosphoribosyl)-5-[(5-phosphoribosylamino)methylideneamino] imidazole-4-carboxamide isomerase (Q0T3A3; by sequence model)
- Shigella sonnei (strain Ss046): hisA, 1-(5-phosphoribosyl)-5-[(5-phosphoribosylamino)methylideneamino] imidazole-4-carboxamide isomerase (Q3Z0G1; by sequence model)
- Shouchella clausii (strain KSM-K16) (Alkalihalobacillus clausii): hisA, 1-(5-phosphoribosyl)-5-[(5-phosphoribosylamino)methylideneamino] imidazole-4-carboxamide isomerase (Q5WDI1; by sequence model)
- Sinorhizobium fredii (strain NBRC 101917 / NGR234): hisA, 1-(5-phosphoribosyl)-5-[(5-phosphoribosylamino)methylideneamino] imidazole-4-carboxamide isomerase (C3MBC2; by sequence model)
- Sinorhizobium medicae (strain WSM419) (Ensifer medicae): hisA, 1-(5-phosphoribosyl)-5-[(5-phosphoribosylamino)methylideneamino] imidazole-4-carboxamide isomerase (A6UEK4; by sequence model)
- Sodalis glossinidius (strain morsitans): hisA, 1-(5-phosphoribosyl)-5-[(5-phosphoribosylamino)methylideneamino] imidazole-4-carboxamide isomerase (Q2NTX5; by sequence model)
- Solidesulfovibrio magneticus (strain ATCC 700980 / DSM 13731 / RS-1) (Desulfovibrio magneticus): hisA, 1-(5-phosphoribosyl)-5-[(5-phosphoribosylamino)methylideneamino] imidazole-4-carboxamide isomerase (C4XSN4; by sequence model)
- Sorangium cellulosum (strain So ce56) (Polyangium cellulosum (strain So ce56)): hisA, 1-(5-phosphoribosyl)-5-[(5-phosphoribosylamino)methylideneamino] imidazole-4-carboxamide isomerase (A9GB86; by sequence model)
- Sphingopyxis alaskensis (strain DSM 13593 / LMG 18877 / RB2256) (Sphingomonas alaskensis): hisA, 1-(5-phosphoribosyl)-5-[(5-phosphoribosylamino)methylideneamino] imidazole-4-carboxamide isomerase (Q1GNC2; by sequence model)
- Staphylococcus aureus (strain COL): hisA, 1-(5-phosphoribosyl)-5-[(5-phosphoribosylamino)methylideneamino] imidazole-4-carboxamide isomerase (Q5HCM3; by sequence model)
- Staphylococcus aureus (strain JH1): hisA, 1-(5-phosphoribosyl)-5-[(5-phosphoribosylamino)methylideneamino] imidazole-4-carboxamide isomerase (A6U559; by sequence model)
- Staphylococcus aureus (strain JH9): hisA, 1-(5-phosphoribosyl)-5-[(5-phosphoribosylamino)methylideneamino] imidazole-4-carboxamide isomerase (A5IWA1; by sequence model)
- Staphylococcus aureus (strain MRSA252): hisA, 1-(5-phosphoribosyl)-5-[(5-phosphoribosylamino)methylideneamino] imidazole-4-carboxamide isomerase (Q6GDD0; by sequence model)
- Staphylococcus aureus (strain MSSA476): hisA, 1-(5-phosphoribosyl)-5-[(5-phosphoribosylamino)methylideneamino] imidazole-4-carboxamide isomerase (Q6G601; by sequence model)
- Staphylococcus aureus (strain MW2): hisA, 1-(5-phosphoribosyl)-5-[(5-phosphoribosylamino)methylideneamino] imidazole-4-carboxamide isomerase (Q8NUI2; by sequence model)
- Staphylococcus aureus (strain Mu3 / ATCC 700698): hisA, 1-(5-phosphoribosyl)-5-[(5-phosphoribosylamino)methylideneamino] imidazole-4-carboxamide isomerase (A7X764; by sequence model)
- Staphylococcus aureus (strain Mu50 / ATCC 700699): hisA, 1-(5-phosphoribosyl)-5-[(5-phosphoribosylamino)methylideneamino] imidazole-4-carboxamide isomerase (P64359)
- Staphylococcus aureus (strain N315): hisA, 1-(5-phosphoribosyl)-5-[(5-phosphoribosylamino)methylideneamino] imidazole-4-carboxamide isomerase (P64360)
- Staphylococcus aureus (strain NCTC 8325 / PS 47): hisA, 1-(5-phosphoribosyl)-5-[(5-phosphoribosylamino)methylideneamino] imidazole-4-carboxamide isomerase (Q2FUU2; by sequence model)
- Staphylococcus aureus (strain Newman): hisA, 1-(5-phosphoribosyl)-5-[(5-phosphoribosylamino)methylideneamino] imidazole-4-carboxamide isomerase (A6QKG2; by sequence model)
- Staphylococcus aureus (strain USA300 / TCH1516): hisA, 1-(5-phosphoribosyl)-5-[(5-phosphoribosylamino)methylideneamino] imidazole-4-carboxamide isomerase (A8Z5H4; by sequence model)
- Staphylococcus aureus (strain USA300): hisA, 1-(5-phosphoribosyl)-5-[(5-phosphoribosylamino)methylideneamino] imidazole-4-carboxamide isomerase (Q2FDI7; by sequence model)
- Staphylococcus aureus (strain bovine RF122 / ET3-1): hisA, 1-(5-phosphoribosyl)-5-[(5-phosphoribosylamino)methylideneamino] imidazole-4-carboxamide isomerase (Q2YZ70; by sequence model)
- Staphylococcus carnosus (strain TM300): hisA, 1-(5-phosphoribosyl)-5-[(5-phosphoribosylamino)methylideneamino] imidazole-4-carboxamide isomerase (B9DIP2; by sequence model)
- Staphylococcus epidermidis (strain ATCC 12228 / FDA PCI 1200): hisA, 1-(5-phosphoribosyl)-5-[(5-phosphoribosylamino)methylideneamino] imidazole-4-carboxamide isomerase (Q8CQ93; by sequence model)
- Staphylococcus epidermidis (strain ATCC 35984 / DSM 28319 / BCRC 17069 / CCUG 31568 / BM 3577 / RP62A): hisA, 1-(5-phosphoribosyl)-5-[(5-phosphoribosylamino)methylideneamino] imidazole-4-carboxamide isomerase (Q5HKP1; by sequence model)
- Staphylococcus saprophyticus subsp. saprophyticus (strain ATCC 15305 / DSM 20229 / NCIMB 8711 / NCTC 7292 / S-41): hisA, 1-(5-phosphoribosyl)-5-[(5-phosphoribosylamino)methylideneamino] imidazole-4-carboxamide isomerase (Q4A048; by sequence model)
- Stenotrophomonas maltophilia (strain K279a): hisA, 1-(5-phosphoribosyl)-5-[(5-phosphoribosylamino)methylideneamino] imidazole-4-carboxamide isomerase (B2FPM3; by sequence model)
- Stenotrophomonas maltophilia (strain R551-3): hisA, 1-(5-phosphoribosyl)-5-[(5-phosphoribosylamino)methylideneamino] imidazole-4-carboxamide isomerase (B4STP1; by sequence model)
- Streptococcus mutans serotype c (strain ATCC 700610 / UA159): hisA, 1-(5-phosphoribosyl)-5-[(5-phosphoribosylamino)methylideneamino] imidazole-4-carboxamide isomerase (Q8DTR2; by sequence model)
- Streptococcus sanguinis (strain SK36): hisA, 1-(5-phosphoribosyl)-5-[(5-phosphoribosylamino)methylideneamino] imidazole-4-carboxamide isomerase (A3CNT1; by sequence model)
- Streptococcus thermophilus (strain ATCC BAA-491 / LMD-9): hisA, 1-(5-phosphoribosyl)-5-[(5-phosphoribosylamino)methylideneamino] imidazole-4-carboxamide isomerase (Q03K81; by sequence model)
- Streptomyces avermitilis (strain ATCC 31267 / DSM 46492 / JCM 5070 / NBRC 14893 / NCIMB 12804 / NRRL 8165 / MA-4680): priA, Phosphoribosyl isomerase A (Q82AA1; by sequence model)
- Streptomyces griseus subsp. griseus (strain JCM 4626 / CBS 651.72 / NBRC 13350 / KCC S-0626 / ISP 5235): priA, Phosphoribosyl isomerase A (B1W0M4; by sequence model)
- Stutzerimonas stutzeri (strain A1501) (Pseudomonas stutzeri): hisA, 1-(5-phosphoribosyl)-5-[(5-phosphoribosylamino)methylideneamino] imidazole-4-carboxamide isomerase (A4VRW0; by sequence model)
- Sulfurihydrogenibium sp. (strain YO3AOP1): hisA, 1-(5-phosphoribosyl)-5-[(5-phosphoribosylamino)methylideneamino] imidazole-4-carboxamide isomerase (B2V6T1; by sequence model)
- Sulfurimonas denitrificans (strain ATCC 33889 / DSM 1251) (Thiomicrospira denitrificans (strain ATCC 33889 / DSM 1251)): hisA, 1-(5-phosphoribosyl)-5-[(5-phosphoribosylamino)methylideneamino] imidazole-4-carboxamide isomerase (Q30PY1; by sequence model)
- Sulfurisphaera tokodaii (strain DSM 16993 / JCM 10545 / NBRC 100140 / 7) (Sulfolobus tokodaii): hisA, 1-(5-phosphoribosyl)-5-[(5-phosphoribosylamino)methylideneamino] imidazole-4-carboxamide isomerase (Q970Z2)
- Sulfurovum sp. (strain NBC37-1): hisA, 1-(5-phosphoribosyl)-5-[(5-phosphoribosylamino)methylideneamino] imidazole-4-carboxamide isomerase (A6QBN6; by sequence model)
- Symbiobacterium thermophilum (strain DSM 24528 / JCM 14929 / IAM 14863 / T): hisA, 1-(5-phosphoribosyl)-5-[(5-phosphoribosylamino)methylideneamino] imidazole-4-carboxamide isomerase (Q67KH9; by sequence model)
- Synechococcus elongatus (strain ATCC 33912 / PCC 7942 / FACHB-805) (Anacystis nidulans R2): hisA, 1-(5-phosphoribosyl)-5-[(5-phosphoribosylamino)methylideneamino] imidazole-4-carboxamide isomerase (Q8GJM0; by sequence model)
- Synechococcus sp. (strain ATCC 27144 / PCC 6301 / SAUG 1402/1) (Anacystis nidulans): hisA, 1-(5-phosphoribosyl)-5-[(5-phosphoribosylamino)methylideneamino] imidazole-4-carboxamide isomerase (Q5MZR5; by sequence model)
- Synechococcus sp. (strain CC9311): hisA, 1-(5-phosphoribosyl)-5-[(5-phosphoribosylamino)methylideneamino] imidazole-4-carboxamide isomerase (Q0I9E5; by sequence model)
- Synechococcus sp. (strain CC9605): hisA, 1-(5-phosphoribosyl)-5-[(5-phosphoribosylamino)methylideneamino] imidazole-4-carboxamide isomerase (Q3AIG3; by sequence model)
- Synechococcus sp. (strain CC9902): hisA, 1-(5-phosphoribosyl)-5-[(5-phosphoribosylamino)methylideneamino] imidazole-4-carboxamide isomerase (Q3AYT2; by sequence model)
- Synechococcus sp. (strain JA-2-3B'a(2-13)) (Cyanobacteria bacterium Yellowstone B-Prime): hisA, 1-(5-phosphoribosyl)-5-[(5-phosphoribosylamino)methylideneamino] imidazole-4-carboxamide isomerase (Q2JK82; by sequence model)
- Synechococcus sp. (strain JA-3-3Ab) (Cyanobacteria bacterium Yellowstone A-Prime): hisA, 1-(5-phosphoribosyl)-5-[(5-phosphoribosylamino)methylideneamino] imidazole-4-carboxamide isomerase (Q2JRV8; by sequence model)
- Synechococcus sp. (strain RCC307): hisA, 1-(5-phosphoribosyl)-5-[(5-phosphoribosylamino)methylideneamino] imidazole-4-carboxamide isomerase (A5GSQ4; by sequence model)
- Synechococcus sp. (strain WH7803): hisA, 1-(5-phosphoribosyl)-5-[(5-phosphoribosylamino)methylideneamino] imidazole-4-carboxamide isomerase (A5GKX4; by sequence model)
- Synechocystis sp. (strain ATCC 27184 / PCC 6803 / Kazusa): hisA, 1-(5-phosphoribosyl)-5-[(5-phosphoribosylamino)methylideneamino] imidazole-4-carboxamide isomerase (P74561)
- Syntrophobacter fumaroxidans (strain DSM 10017 / MPOB): hisA, 1-(5-phosphoribosyl)-5-[(5-phosphoribosylamino)methylideneamino] imidazole-4-carboxamide isomerase (A0LHK5; by sequence model)
- Syntrophomonas wolfei subsp. wolfei (strain DSM 2245B / Goettingen): hisA, 1-(5-phosphoribosyl)-5-[(5-phosphoribosylamino)methylideneamino] imidazole-4-carboxamide isomerase (Q0AW40; by sequence model)
- Syntrophotalea carbinolica (strain DSM 2380 / NBRC 103641 / GraBd1) (Pelobacter carbinolicus): hisA, 1-(5-phosphoribosyl)-5-[(5-phosphoribosylamino)methylideneamino] imidazole-4-carboxamide isomerase (Q3A136; by sequence model)
- Syntrophus aciditrophicus (strain SB): hisA, 1-(5-phosphoribosyl)-5-[(5-phosphoribosylamino)methylideneamino] imidazole-4-carboxamide isomerase (Q2LVE9; by sequence model)
- Teredinibacter turnerae (strain ATCC 39867 / T7901): hisA, 1-(5-phosphoribosyl)-5-[(5-phosphoribosylamino)methylideneamino] imidazole-4-carboxamide isomerase (C5BMF4; by sequence model)
- Thermoanaerobacter pseudethanolicus (strain ATCC 33223 / 39E) (Clostridium thermohydrosulfuricum): hisA, 1-(5-phosphoribosyl)-5-[(5-phosphoribosylamino)methylideneamino] imidazole-4-carboxamide isomerase (Q9RPQ5)
- Thermoanaerobacter sp. (strain X514): hisA, 1-(5-phosphoribosyl)-5-[(5-phosphoribosylamino)methylideneamino] imidazole-4-carboxamide isomerase (B0K628; by sequence model)
- Thermobifida fusca (strain YX): hisA, 1-(5-phosphoribosyl)-5-[(5-phosphoribosylamino)methylideneamino] imidazole-4-carboxamide isomerase (Q47QS4; by sequence model)
- Thermococcus kodakarensis (strain ATCC BAA-918 / JCM 12380 / KOD1) (Pyrococcus kodakaraensis (strain KOD1)): hisA, 1-(5-phosphoribosyl)-5-[(5-phosphoribosylamino)methylideneamino] imidazole-4-carboxamide isomerase (Q5JFU9; by sequence model)
- Thermococcus onnurineus (strain NA1): hisA, 1-(5-phosphoribosyl)-5-[(5-phosphoribosylamino)methylideneamino] imidazole-4-carboxamide isomerase (B6YWA8; by sequence model)
- Thermodesulfovibrio yellowstonii (strain ATCC 51303 / DSM 11347 / YP87): hisA, 1-(5-phosphoribosyl)-5-[(5-phosphoribosylamino)methylideneamino] imidazole-4-carboxamide isomerase (B5YIB4; by sequence model)
- Thermomicrobium roseum (strain ATCC 27502 / DSM 5159 / P-2): hisA, 1-(5-phosphoribosyl)-5-[(5-phosphoribosylamino)methylideneamino] imidazole-4-carboxamide isomerase (B9KXJ4; by sequence model)
- Thermosynechococcus vestitus (strain NIES-2133 / IAM M-273 / BP-1): hisA, 1-(5-phosphoribosyl)-5-[(5-phosphoribosylamino)methylideneamino] imidazole-4-carboxamide isomerase (Q8DMA5; by sequence model)
- Thermotoga maritima (strain ATCC 43589 / DSM 3109 / JCM 10099 / NBRC 100826 / MSB8): hisA, 1-(5-phosphoribosyl)-5-[(5-phosphoribosylamino)methylideneamino] imidazole-4-carboxamide isomerase (Q9X0C7)
- Thermotoga neapolitana (strain ATCC 49049 / DSM 4359 / NBRC 107923 / NS-E): hisA, 1-(5-phosphoribosyl)-5-[(5-phosphoribosylamino)methylideneamino] imidazole-4-carboxamide isomerase (B9K9S2; by sequence model)
- Thermotoga petrophila (strain ATCC BAA-488 / DSM 13995 / JCM 10881 / RKU-1): hisA, 1-(5-phosphoribosyl)-5-[(5-phosphoribosylamino)methylideneamino] imidazole-4-carboxamide isomerase (A5INE5; by sequence model)
- Thermotoga sp. (strain RQ2): hisA, 1-(5-phosphoribosyl)-5-[(5-phosphoribosylamino)methylideneamino] imidazole-4-carboxamide isomerase (B1L872; by sequence model)
- Thermus thermophilus (strain ATCC 27634 / DSM 579 / HB8): hisA, 1-(5-phosphoribosyl)-5-[(5-phosphoribosylamino)methylideneamino] imidazole-4-carboxamide isomerase (Q5SJ49; by sequence model)
- Thermus thermophilus (strain ATCC BAA-163 / DSM 7039 / HB27): hisA, 1-(5-phosphoribosyl)-5-[(5-phosphoribosylamino)methylideneamino] imidazole-4-carboxamide isomerase (P62356; by sequence model)
- Thioalkalivibrio sulfidiphilus (strain HL-EbGR7): hisA, 1-(5-phosphoribosyl)-5-[(5-phosphoribosylamino)methylideneamino] imidazole-4-carboxamide isomerase (B8GU31; by sequence model)
- Thiobacillus denitrificans (strain ATCC 25259 / T1): hisA, 1-(5-phosphoribosyl)-5-[(5-phosphoribosylamino)methylideneamino] imidazole-4-carboxamide isomerase (Q3SEU7; by sequence model)
- Tolumonas auensis (strain DSM 9187 / NBRC 110442 / TA 4): hisA, 1-(5-phosphoribosyl)-5-[(5-phosphoribosylamino)methylideneamino] imidazole-4-carboxamide isomerase (C4LFI3; by sequence model)
- Trichlorobacter lovleyi (strain ATCC BAA-1151 / DSM 17278 / SZ) (Geobacter lovleyi): hisA, 1-(5-phosphoribosyl)-5-[(5-phosphoribosylamino)methylideneamino] imidazole-4-carboxamide isomerase (B3E618; by sequence model)
- Trichodesmium erythraeum (strain IMS101): hisA, 1-(5-phosphoribosyl)-5-[(5-phosphoribosylamino)methylideneamino] imidazole-4-carboxamide isomerase (Q10Y87; by sequence model)
- Trichormus variabilis (strain ATCC 29413 / PCC 7937) (Anabaena variabilis): hisA, 1-(5-phosphoribosyl)-5-[(5-phosphoribosylamino)methylideneamino] imidazole-4-carboxamide isomerase (Q3M7Q7; by sequence model)
- Variovorax paradoxus (strain S110): hisA, 1-(5-phosphoribosyl)-5-[(5-phosphoribosylamino)methylideneamino] imidazole-4-carboxamide isomerase (C5CQJ5; by sequence model)
- Verminephrobacter eiseniae (strain EF01-2): hisA, 1-(5-phosphoribosyl)-5-[(5-phosphoribosylamino)methylideneamino] imidazole-4-carboxamide isomerase (A1WR23; by sequence model)
- Vesicomyosocius okutanii subsp. Calyptogena okutanii (strain HA): hisA, 1-(5-phosphoribosyl)-5-[(5-phosphoribosylamino)methylideneamino] imidazole-4-carboxamide isomerase (A5CVQ5; by sequence model)
- Vibrio campbellii (strain ATCC BAA-1116): hisA, 1-(5-phosphoribosyl)-5-[(5-phosphoribosylamino)methylideneamino] imidazole-4-carboxamide isomerase (A7MX07; by sequence model)
- Vibrio cholerae serotype O1 (strain ATCC 39315 / El Tor Inaba N16961): hisA, 1-(5-phosphoribosyl)-5-[(5-phosphoribosylamino)methylideneamino] imidazole-4-carboxamide isomerase (Q9KSW9)
- Vibrio parahaemolyticus serotype O3:K6 (strain RIMD 2210633): hisA, 1-(5-phosphoribosyl)-5-[(5-phosphoribosylamino)methylideneamino] imidazole-4-carboxamide isomerase (Q87QK7; by sequence model)
- Vibrio vulnificus (strain CMCP6): hisA, 1-(5-phosphoribosyl)-5-[(5-phosphoribosylamino)methylideneamino] imidazole-4-carboxamide isomerase (Q8D8Q4; by sequence model)
- Vibrio vulnificus (strain YJ016): hisA, 1-(5-phosphoribosyl)-5-[(5-phosphoribosylamino)methylideneamino] imidazole-4-carboxamide isomerase (Q7MLS2; by sequence model)
- Wolinella succinogenes (strain ATCC 29543 / DSM 1740 / CCUG 13145 / JCM 31913 / LMG 7466 / NCTC 11488 / FDC 602W) (Vibrio succinogenes): hisA, 1-(5-phosphoribosyl)-5-[(5-phosphoribosylamino)methylideneamino] imidazole-4-carboxamide isomerase (Q7M9W9; by sequence model)
- Xanthobacter versatilis: hisA, 1-(5-phosphoribosyl)-5-[(5-phosphoribosylamino)methylideneamino] imidazole-4-carboxamide isomerase (A7IHP0; by sequence model)
- Xanthomonas campestris pv. campestris (strain 8004): hisA, 1-(5-phosphoribosyl)-5-[(5-phosphoribosylamino)methylideneamino] imidazole-4-carboxamide isomerase (Q4UU44; by sequence model)
- Xanthomonas campestris pv. campestris (strain ATCC 33913 / DSM 3586 / NCPPB 528 / LMG 568 / P 25): hisA, 1-(5-phosphoribosyl)-5-[(5-phosphoribosylamino)methylideneamino] imidazole-4-carboxamide isomerase (Q8P9P0; by sequence model)
- Xanthomonas campestris pv. campestris (strain B100): hisA, 1-(5-phosphoribosyl)-5-[(5-phosphoribosylamino)methylideneamino] imidazole-4-carboxamide isomerase (B0RSL8; by sequence model)
- Xanthomonas citri pv. citri (strain 306): hisA, 1-(5-phosphoribosyl)-5-[(5-phosphoribosylamino)methylideneamino] imidazole-4-carboxamide isomerase (Q8PLG7; by sequence model)
- Xanthomonas euvesicatoria pv. vesicatoria (strain 85-10) (Xanthomonas campestris pv. vesicatoria): hisA, 1-(5-phosphoribosyl)-5-[(5-phosphoribosylamino)methylideneamino] imidazole-4-carboxamide isomerase (Q3BUF3; by sequence model)
- Xanthomonas oryzae pv. oryzae (strain KACC10331 / KXO85): hisA, 1-(5-phosphoribosyl)-5-[(5-phosphoribosylamino)methylideneamino] imidazole-4-carboxamide isomerase (Q5H0K7; by sequence model)
- Xanthomonas oryzae pv. oryzae (strain MAFF 311018): hisA, 1-(5-phosphoribosyl)-5-[(5-phosphoribosylamino)methylideneamino] imidazole-4-carboxamide isomerase (Q2P3J9; by sequence model)
- Xanthomonas oryzae pv. oryzae (strain PXO99A): hisA, 1-(5-phosphoribosyl)-5-[(5-phosphoribosylamino)methylideneamino] imidazole-4-carboxamide isomerase (B2SKN4; by sequence model)
- Xylella fastidiosa (strain 9a5c): hisA, 1-(5-phosphoribosyl)-5-[(5-phosphoribosylamino)methylideneamino] imidazole-4-carboxamide isomerase (Q9PBC9)
- Xylella fastidiosa (strain M12): hisA, 1-(5-phosphoribosyl)-5-[(5-phosphoribosylamino)methylideneamino] imidazole-4-carboxamide isomerase (B0U3A9; by sequence model)
- Xylella fastidiosa (strain M23): hisA, 1-(5-phosphoribosyl)-5-[(5-phosphoribosylamino)methylideneamino] imidazole-4-carboxamide isomerase (B2I5X7; by sequence model)
- Xylella fastidiosa (strain Temecula1 / ATCC 700964): hisA, 1-(5-phosphoribosyl)-5-[(5-phosphoribosylamino)methylideneamino] imidazole-4-carboxamide isomerase (Q87C33; by sequence model)
- Yarrowia lipolytica (strain CLIB 122 / E 150) (Yeast) (Candida lipolytica): HIS6, 1-(5-phosphoribosyl)-5-[(5-phosphoribosylamino)methylideneamino] imidazole-4-carboxamide isomerase (Q6C2U0)
- Yersinia enterocolitica serotype O:8 / biotype 1B (strain NCTC 13174 / 8081): hisA, 1-(5-phosphoribosyl)-5-[(5-phosphoribosylamino)methylideneamino] imidazole-4-carboxamide isomerase (A1JTW2; by sequence model)
- Yersinia pestis: hisA, 1-(5-phosphoribosyl)-5-[(5-phosphoribosylamino)methylideneamino] imidazole-4-carboxamide isomerase (Q8ZFX9)
- Yersinia pestis (strain Pestoides F): hisA, 1-(5-phosphoribosyl)-5-[(5-phosphoribosylamino)methylideneamino] imidazole-4-carboxamide isomerase (A4TKK7; by sequence model)
- Yersinia pestis bv. Antiqua (strain Angola): hisA, 1-(5-phosphoribosyl)-5-[(5-phosphoribosylamino)methylideneamino] imidazole-4-carboxamide isomerase (A9R2K8; by sequence model)
- Yersinia pestis bv. Antiqua (strain Antiqua): hisA, 1-(5-phosphoribosyl)-5-[(5-phosphoribosylamino)methylideneamino] imidazole-4-carboxamide isomerase (Q1C9R5; by sequence model)
- Yersinia pestis bv. Antiqua (strain Nepal516): hisA, 1-(5-phosphoribosyl)-5-[(5-phosphoribosylamino)methylideneamino] imidazole-4-carboxamide isomerase (Q1CGW6; by sequence model)
- Yersinia pseudotuberculosis serotype I (strain IP32953): hisA, 1-(5-phosphoribosyl)-5-[(5-phosphoribosylamino)methylideneamino] imidazole-4-carboxamide isomerase (Q66C53; by sequence model)
- Yersinia pseudotuberculosis serotype IB (strain PB1/+): hisA, 1-(5-phosphoribosyl)-5-[(5-phosphoribosylamino)methylideneamino] imidazole-4-carboxamide isomerase (B2JZM5; by sequence model)
- Yersinia pseudotuberculosis serotype O:1b (strain IP 31758): hisA, 1-(5-phosphoribosyl)-5-[(5-phosphoribosylamino)methylideneamino] imidazole-4-carboxamide isomerase (A7FJH4; by sequence model)
- Yersinia pseudotuberculosis serotype O:3 (strain YPIII): hisA, 1-(5-phosphoribosyl)-5-[(5-phosphoribosylamino)methylideneamino] imidazole-4-carboxamide isomerase (B1JPW4; by sequence model)
- Zymomonas mobilis subsp. mobilis (strain ATCC 31821 / ZM4 / CP4): hisA, 1-(5-phosphoribosyl)-5-[(5-phosphoribosylamino)methylideneamino] imidazole-4-carboxamide isomerase (Q5NMD5; by sequence model)

Literature: PMID:39186852, PMID:16731983, PMID:12356303
